Thiamine diphosphate biosynthesis in Shewanella sp. (strain W3-18-1)

Class: Cofactor biosynthesis

Member: Thiazole synthase, gene thiG (Sputw3181_2082), UniProt A1RJR5, EC 2.8.1.10
  [ThiS sulfur-carrier protein]-C-terminal-Gly-aminoethanethioate + 2-iminoacetate + 1-deoxy-D-xylulose 5-phosphate = [ThiS sulfur-carrier protein]-C-terminal Gly-Gly + 2-[(2R,5Z)-2-carboxy-4-methylthiazol-5(2H)-ylidene]ethyl phosphate + 2 H2O + H(+) [RHEA:26297]
  Location: Cytoplasm
  Function: Catalyzes the rearrangement of 1-deoxy-D-xylulose 5-phosphate (DXP) to produce the thiazole phosphate moiety of thiamine. Sulfur is provided by the thiocarboxylate moiety of the carrier protein ThiS. In vitro, sulfur can be provided by H(2)S.
  Evidence for the pathway: by sequence model
Member: tRNA sulfurtransferase, gene thiI (Sputw3181_2826), UniProt A1RLU8, EC 2.8.1.4
  [ThiI sulfur-carrier protein]-S-sulfanyl-L-cysteine + a uridine in tRNA + 2 reduced [2Fe-2S]-[ferredoxin] + ATP + H(+) = [ThiI sulfur-carrier protein]-L-cysteine + a 4-thiouridine in tRNA + 2 oxidized [2Fe-2S]-[ferredoxin] + AMP + diphosphate [RHEA:24176]
  [ThiS sulfur-carrier protein]-C-terminal Gly-Gly-AMP + S-sulfanyl-L-cysteinyl-[cysteine desulfurase] + AH2 = [ThiS sulfur-carrier protein]-C-terminal-Gly-aminoethanethioate + L-cysteinyl-[cysteine desulfurase] + A + AMP + 2 H(+) [RHEA:43340]
  Location: Cytoplasm
  Function: Catalyzes the ATP-dependent transfer of a sulfur to tRNA to produce 4-thiouridine in position 8 of tRNAs, which functions as a near-UV photosensor. Also catalyzes the transfer of sulfur to the sulfur carrier protein ThiS, forming ThiS-thiocarboxylate. This is a step in the synthesis of thiazole, in the thiamine biosynthesis pathway. The sulfur is donated as persulfide by IscS.
  Evidence for the pathway: by sequence model
